3,4-dicarboxyphenylglycine
organism not stated, Comparative Toxicogenomics Database, MeSH C110733

Interactions in context:
- 3,4-dicarboxyphenylglycine binds to and results in increased activity of GRM8 protein (PMID 17430409, 17434465)
